MUC19: pathway-derived functional interactions
Reactome functional interaction network. Organism: Homo sapiens.

- MUC19 is acted on by [catalysis] A4GNT, B3GNT2, B3GNT3, B3GNT4, B3GNT5, B3GNT6, B3GNT7, B3GNT8, B4GALT5, C1GALT1, C1GALT1C1, CHST4, GALNT1, GALNT10, GALNT11, GALNT12, GALNT13, GALNT14, GALNT15, GALNT2, GALNT3, GALNT4, GALNT5, GALNT6, GALNT7, GALNT8, GALNT9, GCNT1, GCNT3, GCNT4, ST3GAL1, ST3GAL2, ST3GAL3, ST3GAL4, ST6GAL1, ST6GALNAC2, ST6GALNAC4.
- MUC19 is functionally linked, without direction, to [same complex, shared input] CLEC10A.